5-deoxy-glucuronate isomerase
EC 5.3.1.30
Class: Isomerases > Intramolecular oxidoreductases > Interconverting aldoses and ketoses, and related compounds
Systematic name: 5-deoxy-D-glucuronate aldose-ketose-isomerase
Also called: 5DG isomerase; IolB

Reaction:
  5-deoxy-D-glucuronate = 5-dehydro-2-deoxy-D-gluconate

Reactions in KEGG:
  5-Deoxy-D-glucuronate <=> 2-Deoxy-5-keto-D-gluconic acid (R08503)

Substrates:
  5-deoxy-D-glucuronate

Products:
  5-dehydro-2-deoxy-D-gluconate

Pathways:
  Inositol phosphate metabolism (map00562)
  Metabolic pathways (map01100)
  Microbial metabolism in diverse environments (map01120)

Comment:
  The enzyme, found in the bacterium Bacillus subtilis, is part of a myo-inositol degradation pathway leading to acetyl-CoA.

Orthologs:
  5-deoxy-glucuronate isomerase (iolB, K03337)

History:
  EC 5.3.1.30 created 2014

References:
  Yoshida K et al. myo-Inositol catabolism in Bacillus subtilis. J Biol Chem 283:10415-24 (2008) PMID:18310071
